# cortical fragment-lytic enzyme
KEGG ortholog K06306
Symbol: sleL
EC: 3.2.1.-

[Functional classification]
KEGG Orthology (KO) > Not Included in Pathway or Brite > Unclassified: metabolism > Enzymes with EC numbers

[Genes in model organisms]
Bacillus subtilis subsp. subtilis 168: yaaH

[Cross-references]
COG: COG3858
CAZy: CBM50 GH18

[References]
Imamura D et al. Localization of proteins to different layers and regions of Bacillus subtilis spore coats. J Bacteriol 192:518-24 (2010) doi:10.1128/JB.01103-09
Chirakkal H et al. Analysis of spore cortex lytic enzymes and related proteins in Bacillus subtilis endospore germination. Microbiology (Reading) 148:2383-2392 (2002) doi:10.1099/00221287-148-8-2383
